NADH repair (prokaryotes)

Organism: Arabidopsis thaliana
Source: AraCyc PMN 17

Identifier: PWY-6938-1
Pathway class: Generation of Precursor Metabolite and Energy
References: PMID 3061454, 21994945

Summary:
Studies in the 1950s have shown that glyceraldehyde 3-phosphate dehydrogenase slowly catalyzes the formation of a hydrated form of NADH, called NADHX, from NADH [PMID 13174589]. The equilibrium of this hydration reaction is in favor (100/1) of the hydrated form [PMID 3061454], making the reaction virtually irreversible. In addition, NADHX can be formed spontaneously from NADH under slightly acidic conditions. NADHX and NADPHX are inhibitors of several dehydrogenases [PMID 9851831] and it is thus important to eliminate them. This is achieved by a bifunctional enzyme. One of its activities, that of EC 4.2.1.136, converts (S)-NADHX back to NADH. Since both (R)-NADHX and (S)-NADHX are formed, but the enzyme can only dehydrate the S-form, the enzyme possesses a second activity, that of EC 5.1.99.6, which epimerizes the R form to the S-form [PMID 21994945]. In eukaryotes the two activities are catalyzed by two different enzymes. The dehydratase is ATP-dependent, unlike the ADP-dependent prokaryotic enzyme (see NADH repair (eukaryotes)).

Reactions in order:
1. NADH + H2O => (R)-NADHX (RXN-12754; spontaneous)
2. (R)-NADHX => (S)-NADHX (EC 5.1.99.6; RXN-12752)
   enzyme: pyridoxamine-phosphate oxidase, encoded by AT5G49970; evidence: PMID 17224143. Note: The cDNA encoding pyridoxine (pyridoxamine) 5'-phosphate oxidase (AtPPOX), the bifunctional enzyme catalyzing the oxidative conversion of both pyridoxamine 5'-phosphate (PMP) and pyridoxine 5'-phosphate (PNP) to pyridoxal 5'-phosphate (PLP) has been identified and partially characterized in Arabidopsis thaliana. The molecular function of the enzyme was confirmed by characterizing the recombinant protein expressed in and purified from E. coli as well as through functional complementation of a PPOX knock-out mutant of yeast [PMID 17224143].
3. NADH + H2O => (S)-NADHX (RXN-12753; spontaneous)
4. (S)-NADHX + ADP => H+ + NADH + AMP + phosphate (EC 4.2.1.136; RXN0-6727)
   enzyme: ADP-dependent NAD(P)H-hydrate dehydratase, encoded by AT5G19150
   follows step 2

Genes (2): PPOX, AT5G19150
